RYR2 (Homo sapiens): relations recorded in Comparative Toxicogenomics Database
Pathway Commons computed the links between genes from records about chemicals. Many just mean that two genes share a chemical or a treatment in the cited papers.

RYR2 has its state changed by CXCL8 [PMID 25435355, 28238931]; CYP2D6 [PMID 12743001, 15541258]; HSPA1A [PMID 25435355, 31730894].
RYR2 is affected by Aflatoxin B2 alpha [PMID 30157460]; Arsenic [PMID 25304211]; CGP 52608 [PMID 28238834]; Ca ++; O-methyleugenol [PMID 32234424]; aflatoxin B1 [PMID 27153756, 30157460]; atenolol [PMID 12743001]; benzo[a]pyrene [PMID 22316170, 25435355, 27901495, 30157460]; benzo[e]pyrene [PMID 30157460]; bis(2-ethylhexyl) phthalate [PMID 20920545, 31163220]; bisphenol A [PMID 31601247]; carvedilol [PMID 12743001, 21743453]; daunorubicin [PMID 10960060, 26537877, 28940058]; doxorubicin [PMID 16244372, 19915844, 26537877, 28940058, 29803840, 36227756]; etoposide [PMID 29397400]; fonofos [PMID 22847954]; fulvestrant [PMID 31601247]; isoprenaline [PMID 16723803, 21743453]; methapyrilene [PMID 30157460]; methylmercury chloride [PMID 28001369, 35678294]; metoprolol [PMID 12743001]; mitoxantrone [PMID 26537877, 28940058]; parathion [PMID 22847954]; perfluorooctanoic acid [PMID 36326898]; rotenone [PMID 29955902].
RYR2 is affected by sodium arsenite [PMID 25879800, 28589171]; sulforaphane [PMID 31838189]; terbufos [PMID 22847954]; triclosan [PMID 30510588]; valproic acid [PMID 29154799]; vorinostat [PMID 27188386].
RYR2 is in a complex with FKBP1B; RORA.